2-acyl-sn-glycero-3-phosphoethanolamine (Saccharomyces cerevisiae): relations recorded in KEGG
Pathway Commons derived these pairs by rule from the database's reactions. Any PMIDs belong to those reactions, and may not test the pair.

2-acyl-sn-glycero-3-phosphoethanolamine is used to produce fatty acid; sn-glycero-3-phosphoethanolamine.